MNXR170834: reaction in the MetaNetX namespace

Reaction: 2 oxidized [2Fe-2S]-[ferredoxin] (MNXM1089881) + formaldehyde (MNXM1364673) + 3,6-dichlorosalicylate (MNXM507565) + H2O (WATER) = 2 reduced [2Fe-2S]-[ferredoxin] (MNXM1089882) + 3,6-dichloro-2-methoxybenzoate (MNXM724570) + O2 (MNXM735438)
Not balanced or not checked.
Compounds:
- oxidized [2Fe-2S]-[ferredoxin] (MNXM1089881; rheaG:10000)
- formaldehyde (MNXM1364673; chebi:16842), CH2O, charge 0, SMILES [H]C([H])=O
- 3,6-dichlorosalicylate (MNXM507565; chebi:141350), C7H3Cl2O3, charge -1, SMILES O=C([O-])C1=C(Cl)C=CC(Cl)=C1O
- H2O (WATER; mnx:WATER), H2O, charge 0, SMILES [H]O[H]
- reduced [2Fe-2S]-[ferredoxin] (MNXM1089882; rheaG:10001)
- 3,6-dichloro-2-methoxybenzoate (MNXM724570; chebi:141349), C8H5Cl2O3, charge -1, SMILES COC1=C(C(=O)[O-])C(Cl)=CC=C1Cl
- O2 (MNXM735438; chebi:15379), O2, charge 0, SMILES O=O

The same reaction in each source database:
- Rhea 57016: 3,6-dichloro-2-methoxybenzoate + 2 reduced [2Fe-2S]-[ferredoxin] + O2 + 2 H(+) = 3,6-dichlorosalicylate + formaldehyde + 2 oxidized [2Fe-2S]-[ferredoxin] + H2O
